N(7)-methylguanine-tRNA biosynthesis in Helicobacter pylori (strain HPAG1)

Class: tRNA modification

Member: tRNA (guanine-N(7)-)-methyltransferase, gene trmB (HPAG1_0732), UniProt Q1CTC3, EC 2.1.1.33
  guanosine(46) in tRNA + S-adenosyl-L-methionine = N(7)-methylguanosine(46) in tRNA + S-adenosyl-L-homocysteine [RHEA:42708]
  Evidence for the pathway: by sequence model
